Altered Bone Cell Homeostasis leads to Inhibition, Fin regeneration
Key event relationship 3527, AOP-Wiki
Upstream event: Altered Bone Cell Homeostasis
Downstream event: Inhibition, Fin regeneration

Part of:
- Glucocorticoid Receptor Agonism Leading to Impaired Fin Regeneration (AOP 334)